Target: ANKRD12
Organism: Homo sapiens
Identifier: Q6UB98
Protein name: Ankyrin repeat domain-containing protein 12

Regulation collected from pathway and interaction resources:
1. Signalling regulators without a cited paper, each acts on ANKRD12: CHEK1 [PhosphoSite, iPTMnet]
2. FOXP3 (Forkhead box protein P3) regulates transcription of ANKRD12 [HTRIdb; PMID 20554955]
3. Phosphorylation at Ser76 by CHEK1 [PhosphoSite]

Intercellular roles and location: intracellular